CYP8B1 (Homo sapiens): relations recorded in Recon X
Pathway Commons derived these pairs by rule from the database's reactions. Any PMIDs belong to those reactions, and may not test the pair.

CYP8B1 catalyses a step that follows the step catalysed by BAAT [PMID 12679481]; HSD3B1 [PMID 1401999, 10599696, 11067870, 11454857]; HSD3B2 [PMID 1401999, 10599696, 11067870, 11454857]; HSD3B7 [PMID 1400444, 10051404, 11067870, 12679481].
CYP8B1 catalyses a step that precedes the step catalysed by SLC27A5 [PMID 6639941, 11980911].
CYP8B1 controls consumption of 7alpha-hydroxycholest-4-en-3-one [PMID 1400444, 10051404]; lithocholate [PMID 11980911].
CYP8B1 controls production of 7alpha,12alpha-dihydroxycholest-4-en-3-one [PMID 1400444, 10051404]; deoxycholate [PMID 11980911].